A KEGG reference pathway (all organisms)

Compounds
- Ulifloxacin (C14492)

Name of this pathway: Quinolones
KEGG reference pathway map07014
Class: Pathway map

Related pathways
- Quinolines (map07025)

References
- Sano T et al. [Medicinal Chemistry, an Introduction (7th ed)] (In Japanese) Nankodo (2002)
- Fukai S. [New Drugs Today (6th ed)] (In Japanese) Jiho (1995)
- Japan Pharmaceutical Association (ed). [Face of Medecine: Structure Activity Relationship] (In Japanese) Yakuji Nippo (1999)
- Noguchi S and Hibino S (eds). [Medicinal Chemistry: Bridge Between Biology (3rd ed)] (In Japanese) Hirokawa (2002)
- Sakurai J. [Illustrated Microbiology (2nd ed)] (In Japanese) Nanzando
- Shen LL et al. Mechanism of inhibition of DNA gyrase by quinolone antibacterials: a cooperative drug--DNA binding model. Biochemistry 28:3886-94 (1989) PMID:2546585
- Ball P. Quinolone generations: natural history or natural selection? J Antimicrob Chemother 46 Suppl T1:17-24 (2000) doi:10.1093/oxfordjournals.jac.a020889
- Emmerson AM and Jones AM. The quinolones: decades of development and use. J Antimicrob Chemother 51 Suppl 1:13-20 (2003) doi:10.1093/jac/dkg208
- Van Bambeke F et al. Quinolones in 2005: an update. Clin Microbiol Infect 11:256-80 (2005) doi:10.1111/j.1469-0691.2005.01131.x
- PubMed ids linked to this entry: 10997595, 12702699, 15760423, 2546585
